Compound: (25R)-3-Oxocholest-4-en-26-oate
KEGG compound C20839
Also called: 3-Oxo-4-cholesten-26-oate; 3-Oxo-4-cholesten-26-oic acid

## Properties
- Formula: C27H42O3
- Exact mass: 414.3134
- Mol weight: 414.62

## Reactions
- (25R)-26-Oxocholest-4-en-3-one + 2 Reduced [2Fe-2S] ferredoxin + Oxygen <=> (25R)-3-Oxocholest-4-en-26-oate + 2 Oxidized [2Fe-2S] ferredoxin + H2O (R11360, EC 1.14.15.28)
- Cholest-4-en-3-one + 6 Reduced [2Fe-2S] ferredoxin + 3 Oxygen <=> (25R)-3-Oxocholest-4-en-26-oate + 6 Oxidized [2Fe-2S] ferredoxin + 4 H2O (R11361, EC 1.14.15.28)
- (25R)-3-Oxocholest-4-en-26-oate + ATP + CoA <=> (25R)-3-Oxocholest-4-en-26-oyl-CoA + AMP + Diphosphate (R13461, EC 6.2.1.42)

## Pathways
- Steroid degradation (map00984)
- Microbial metabolism in diverse environments (map01120)

## Classification
- Lipids > ST  Sterol lipids > ST04 Bile acids and derivatives > ST0403 C27 bile acids, alcohols, and derivatives

## Cross-references
- PubChem: 254741305
- LIPIDMAPS: LMST04030217
- PDB-CCD: DL4[PDBj]
